Succinate to proprionate conversion
Source: PANTHER, through Pathway Commons. Organism: Homo sapiens.
Genes (3): ECHDC1, MMUT, PCCB
Small molecules (4): prephenate(2-); propionyl-CoA; succinate salt; succinyl-CoA
Pathway Commons derived these pairs by rule from the database's reactions. Any PMIDs belong to those reactions, and may not test the pair.

Network:
MMUT catalyses a step that precedes the step catalysed by ECHDC1, PCCB.
succinyl-CoA is consumed under control of MMUT.
Each of propionyl-CoA, succinate salt is used to produce prephenate(2-), succinyl-CoA.
Each of ECHDC1, PCCB controls production of propionyl-CoA.
propionyl-CoA reacts with succinate salt.